TROP2 overexpression drives malignant cell proliferation and metastasis
Emerging evidence of targeting non-oncogenic drivers for gastric cancer: Claudin18.2 and beyond. Kazumasa Yamamoto, et al. Ther Adv Med Oncol. 2025;17(NA). PMC12174687, F2

TROP2 overexpression drives malignant cell proliferation and metastasis. TROP2 overexpression in malignant cells drives dysregulation of signaling pathways, including MAPK/ERK, PI3K/AKT, and β-catenin, leading to enhanced tumor proliferation, invasion, and metastasis. In addition, TROP2-mediated calcium signaling facilitates cell cycle progression, further contributing to tumor development.Source: Created with BioRender.com.TROP2, trophoblast cell surface antigen 2

Possible Homo sapiens genes, matched automatically to the figure's text: TACSTD2, MAPK1, MAPK3, MAPK11, MAPK12, MAPK13, MAPK14, MAPK8, MAPK9, MAPK10, AKT1, AKT2, AKT3, PIK3CA, PIK3CB, PIK3CD, PIK3CG, PIK3R3, PIK3R4, PIK3R5, PIK3R6, PIK3R1, PIK3R2, EPHB2
